ADRA1D (adrenergic, alpha-1D-, receptor)
Signalling relations curated in SPIKE. Organism: Homo sapiens.

Member of: Rhodopsin-alpha (family)
Interacts with: FLNC (Y2H) [PMID 17145710]